Candidate Homo sapiens genes, from OCR of the figure and alias matching: AKT1, AKT2, AKT3, TGM1, NFKB1, RELA, RELB, REL, NFKB2, HIF1A, SETD2, ARNT, ITK, SLC22A3, CREB1, CREB3, CREB5, CREB3L1, CREB3L2, CREB3L3, CREB3L4, CREM, ATF1, ATF2

Caption: Mechanisms involving TG2 in cancer. TG2 is aberrantly expressed in several cancers where it modulates molecules involved in the activation of oncogenic pathways. TG-ase activity is linked to EMT, metastatic progression and drug resistance by regulating NF-κB, CREB, and YAP/TAZ signaling. By promoting integrin-mediated cell adhesion to FN, TG2 regulates β-catenin activation through a c-Src-dependent mechanism, leading to cancer cell proliferation and stemness. Active TG2/FN/β-Integrin complexes modulate PI3K/Akt pathway enhancing resistance to apoptosis induced by chemotherapy. As a GTP-ase, TG2 regulates NF-κB and HIF-1α signaling which are involved in EMT, drug resistance and stemness.
Paper: The Outside-In Journey of Tissue Transglutaminase in Cancer. Livia Elena Sima, et al. Cells. 2022 Jun;11(11):1779. PMC9179582, F2
Pathway figure: Outside-In Journey of Tissue Transglutaminase in Cancer
